Advances in the study of CDC42 in the female reproductive system
Advances in the study of CDC42 in the female reproductive system. Qiaojuan Mei, et al. J Cell Mol Med. 2022 Jan;26(1):16-24. PMC8742232, F2

Current models of primordial follicle activation in the mammalian ovary. In the adult mammalian ovary, only a small fraction of dormant primordial follicles are awakened to further developmental stages. Several signalling pathways exist to control primordial follicle activation, such as the mTORC1 signalling system, the p27Kip1‐CDK signalling pathway, MDM2/P53 and Sohlh1 signalling pathways. Among them, CDC42 regulates the activation of primordial follicles by regulating the expression level of PTEN in oocytes, which in turn regulates PI3K signalling activity in oocytes

Text mining of the figure suggests these Homo sapiens genes: PTEN, MDM2, NOBOX
